EC 1.14.13.39: nitric-oxide synthase (NADPH)

Reaction catalysed:
- 2 L-arginine + 3 NADPH + 4 O2 + H(+) = 2 L-citrulline + 2 nitric oxide + 3 NADP(+) + 4 H2O
Other names: endothelium-derived relaxation factor-forming enzyme; endothelium-derived relaxing factor synthase; NADPH-diaphorase; nitric-oxide synthetase; NO synthase
Comments:
- The enzyme consists of linked oxygenase and reductase domains.
- The eukaryotic enzyme binds FAD, FMN, heme (iron protoporphyrin IX) and tetrahydrobiopterin, and its two domains are linked via a regulatory calmodulin-binding domain.
- Upon calcium-induced calmodulin binding, the reductase and oxygenase domains form a complex, allowing electrons to flow from NADPH via FAD and FMN to the active center.
- The reductase domain of the enzyme from the bacterium Sorangium cellulosum utilizes a [2Fe-2S] cluster to transfer the electrons from NADPH to the active center. cf. EC 1.14.14.47.
Class: Oxidoreductases (EC 1.-.-.-) > Acting on paired donors, with incorporation or reduction of molecular oxygen. The oxygen incorporated need not be derived from O2 (EC 1.14.-.-) > With NADH or NADPH as one donor, and incorporation of one atom of oxygen (EC 1.14.13.-)
Rhea reactions: 2 L-arginine + 3 NADPH + 4 O2 + H(+) = 2 L-citrulline + 2 nitric oxide + 3 NADP(+) + 4 H2O (RHEA:19897)
Cofactors recorded on its proteins: heme b (33), FAD (33), FMN (33), (6R)-L-erythro-5,6,7,8-tetrahydrobiopterin (26)

Swiss-Prot proteins (35 in 22 organisms):
- Anopheles stephensi (Indo-Pakistan malaria mosquito): O61608
- Arabidopsis thaliana (Mouse-ear cress): NOA1 (Q66GP9)
- Bombyx mori (Silk moth): NSL (B1B557), NOS (Q8T8C0)
- Bos taurus (Bovine): NOS2 (Q27995), NOS3 (P29473)
- Canis lupus familiaris (Dog) (Canis familiaris): NOS2 (O62699), NOS3 (Q9TUX8)
- Capra hircus (Goat): NOS2 (Q28314)
- Carassius auratus (Goldfish): nos2 (Q92037)
- Cavia porcellus (Guinea pig): NOS2 (O54705), NOS3 (P97270)
- Drosophila melanogaster (Fruit fly): Nos (Q27571)
- Gallus gallus (Chicken): NOS2 (Q90703)
- Homo sapiens (Human): NOS1 (P29475), NOS2 (P35228), NOS3 (P29474)
- Lymnaea stagnalis (Great pond snail) (Helix stagnalis): NOS (O61309)
- Macaca mulatta (Rhesus macaque): NOS2 (O46660)
- Mus musculus (Mouse): Nos1 (Q9Z0J4), Nos2 (P29477), Nos3 (P70313)
- Oncorhynchus mykiss (Rainbow trout) (Salmo gairdneri): nos2 (Q92091)
- Oryctolagus cuniculus (Rabbit): NOS1 (O19132), NOS2 (O19114)
- Oryza sativa subsp. japonica (Rice): Os02g0104700 (Q6YPG5)
- Ovis aries (Sheep): NOS1 (Q29498), NOS3 (P79209)
- Rattus norvegicus (Rat): Nos1 (P29476), Nos2 (Q06518), Nos3 (Q62600)
- Rhodnius prolixus (Triatomid bug): Q26240
- Squalus acanthias (Spiny dogfish): Q9I9M2
- Sus scrofa (Pig): NOS2 (P79290), NOS3 (Q28969)
